A biochemical reaction

Equation
GDP-glucose + D-Glucose 6-phosphate <=> Trehalose 6-phosphate + GDP

Compounds
  D-Glucose 6-phosphate (C00092, C6H13O9P)

Name of this reaction: GDP-glucose:D-glucose-6-phosphate 1-alpha-D-glucosyltransferase
KEGG reaction R06125

Enzymes
  alpha,alpha-trehalose-phosphate synthase (GDP-forming) (EC 2.4.1.36)

Comment
  Same as: R02168
